Organisms with evidence: Salmonella enterica subsp. enterica serovar Typhimurium, Sinorhizobium meliloti 1021
Source: MetaCyc
The source copy stores no step order; order and directions below are inferred from shared metabolites.

Steps:
1. UDP-α-D-galactose + di-trans,octa-cis-undecaprenyl phosphate => α-D-galactosyl-diphosphoundecaprenol + UMP (EC 2.7.8.6)
   enzyme: undecaprenyl-phosphate galactose phosphotransferase [Salmonella enterica], encoded by rfbP (STM2082)
   enzyme: undecaprenyl-phosphate galactose phosphotransferase [Sinorhizobium meliloti], encoded by exoY (RB1069); located in inner membrane (sensu Gram-negative Bacteria)
2. dTDP-β-L-rhamnose + α-D-galactosyl-diphosphoundecaprenol => α-L-Rha-(1→3)-α-D-Gal-PP-Und + dTDP + H+ (EC 2.4.1.377)
   enzyme: dTDP-Rha:alpha-D-Gal-diphosphoundecaprenol alpha-1,3-rhamnosyltransferase, gene not recorded
3. GDP-α-D-mannose + α-L-Rha-(1→3)-α-D-Gal-PP-Und => beta-D-Man--(1->4)-alpha-L-Rha-(1->3)-alpha-D-Gal-PP-Und + GDP + H+ (EC 2.4.1.383)
   enzyme: GDP-Man:alpha-L-Rha-(1,3)-alpha-D-Gal-PP-Und beta-mannosyltransferase, gene not recorded
4. CDP-α-tyvelose + beta-D-Man--(1->4)-alpha-L-Rha-(1->3)-alpha-D-Gal-PP-Und => alpha-D-Tyv-(1->3)-beta-D-Man-(1->4)-alpha-L-Rha-(1->3)-alpha-D-Gal-PP-Und + CDP + H+ (EC 2.4.1.60)
   enzyme: tyvelosyl transferase, gene not recorded
5. alpha-D-Tyv-(1->3)-beta-D-Man-(1->4)-alpha-L-Rha-(1->3)-alpha-D-Gal-PP-Und + H+ [out] => alpha-D-Tyv-(1->3)-beta-D-Man-(1->4)-alpha-L-Rha-(1->3)-alpha-D-Gal-PP-Und [out] + H+
   enzyme: Salmonella enterica O:9,46 antigen repeat unit flippase, gene not recorded
6. GDP-α-D-mannose + α-L-Rha-(1→3)-α-D-Gal-PP-Und => α-D-mannopyranosyl-(1→4)-α-L-rhamnopyranosyl-(1→3)-β-D-galactopyranosyl-diphospholipid + GDP + H+ (EC 2.4.1.378)
   enzyme: GDP-mannose:alpha-L-Rha-(1,3)-alpha-D-Gal-PP-Und alpha-mannosyltransferase, gene not recorded
   follows step 2
7. CDP-α-tyvelose + α-D-mannopyranosyl-(1→4)-α-L-rhamnopyranosyl-(1→3)-β-D-galactopyranosyl-diphospholipid => alpha-D-Tyv-(1->3)-alpha-D-Man-(1->4)-alpha-L-Rha-(1->3)-alpha-D-Gal-PP-Und + CDP + H+ (EC 2.4.1.60)
   enzyme: tyvelosyltransferase, gene not recorded
8. alpha-D-Tyv-(1->3)-alpha-D-Man-(1->4)-alpha-L-Rha-(1->3)-alpha-D-Gal-PP-Und + H+ [out] => alpha-D-Tyv-(1->3)-alpha-D-Man-(1->4)-alpha-L-Rha-(1->3)-alpha-D-Gal-PP-Und [out] + H+
   enzyme: Salmonella group D O antigen floppase, gene not recorded
9. 2 alpha-D-Tyv-(1->3)-alpha-D-Man-(1->4)-alpha-L-Rha-(1->3)-alpha-D-Gal-PP-Und + alpha-D-Tyv-(1->3)-beta-D-Man-(1->4)-alpha-L-Rha-(1->3)-alpha-D-Gal-PP-Und => Salmonella enterica serotype O:9,O:46,O:27 O antigen + 2 di-trans,octa-cis-undecaprenyl diphosphate + 2 H+ (EC 2.4.99.-)
   enzyme: Salmonella O:9,46,27 antigen polymerase, gene not recorded
   follows step 5, 7, 4

Genes (2): rfbP, exoY

This is the pathway Salmonella enterica serotype O:9,46,27 O antigen biosynthesis

Identifier: PWY-8199
Synonyms: group D3 Salmonella O antigen biosynthesis
Pathway class: O-Antigen Biosynthesis
Expected taxonomic range: Bacteria
